3 reactions in ModelSEED biochemistry, ordered through shared intermediates.

1. UDPglucose:7,8-dihydroxycoumarin 7-O-beta-D-glucosyltransferase (rxn02531): UDP-glucose + Daphnetin => UDP + H+ + Daphnin. EC 2.4.1.104; dG'0 -18.4 +/- 0.5 kcal/mol (eQuilibrator)
2. o-dihydroxycoumarin 7-O-glucosyltransferase (rxn17494): Daphnetin + UDP-GLUCOSE => UDP + H+ + Daphnin. EC 2.4.1.104; dG'0 -19.0 +/- 0.4 kcal/mol (eQuilibrator)
3. unnamed reaction (rxn46235): D-Glucose + Daphnetin => H2O + Daphnin. dG'0 -13.7 +/- 0.4 kcal/mol (eQuilibrator)

Name of this MetaCyc pathway: daphnin interconversion
Classes: Coumarin Biosynthesis; Interconversions; Activation/Inactivation/Interconversion; Phenylpropanoid Derivative Biosynthesis; Secondary Metabolite Biosynthesis